hsa-miR-590-3p
Homo sapiens, miRTarBase

Content: experimentally tested microRNA to target interactions; genes are those of the organism named

Repressed targets with strong evidence (12):
- APC (APC regulator of Wnt signaling pathway): Luciferase reporter assay, qRT-PCR, Western blot; PMID 27586273
- FOSL2 (FOS like 2, AP-1 transcription factor subunit): Luciferase reporter assay, qRT-PCR, Western blot; PMID 28393251
- GOLPH3 (golgi phosphoprotein 3): Luciferase reporter assay, qRT-PCR (site CAAAAAAAAAGAAAAGCAAAAUUA); PMID 38806777
- MACC1 (MET transcriptional regulator MACC1): Luciferase reporter assay, qRT-PCR, Western blot; PMID 28348518
- MDM2 (MDM2 proto-oncogene): Luciferase reporter assay, qRT-PCR (site GUGAUAUAUAUAAAGUAAAAUUU); PMID 37138218
- RAP1A (RAP1A, member of RAS oncogene family): ELISA, Immunohistochemistry (IHC), Luciferase reporter assay, qRT-PCR, Western blotting (site ACUUCAUUUUAUAUUUAAAAUUA); PMID 33332780
- SGK3 (serum/glucocorticoid regulated kinase family member 3): Luciferase reporter assay, Western blotting, qRT-PCR; PMID 32644852
- TRAF6 (TNF receptor associated factor 6): Luciferase reporter assay, Western blotting, Microarray; PMID 32123831
- USP42 (ubiquitin specific peptidase 42): Luciferase reporter assay, Western blotting, Microarray; PMID 32123831
- VEGFA (vascular endothelial growth factor A): Luciferase reporter assay, qRT-PCR, ELISA; PMID 32277427
- ZEB1 (zinc finger E-box binding homeobox 1): Luciferase reporter assay, qRT-PCR, Western blot (site AAAAUU, UUUUAA); PMID 26556542
- ZEB2 (zinc finger E-box binding homeobox 2): Luciferase reporter assay, qRT-PCR, Western blot (site AAAAUUC, UUUUAA); PMID 26556542

Weak evidence from HITS-CLIP, PMID 19536157 (23):
- AMOTL2 (angiomotin like 2)
- ARL14EPL (ARF like GTPase 14 effector protein like)
- ARPC2 (actin related protein 2/3 complex subunit 2)
- DKK3 (dickkopf Wnt signaling pathway inhibitor 3)
- IFT74 (intraflagellar transport 74)
- LMBRD2 (LMBR1 domain containing 2)
- MAPK14 (mitogen-activated protein kinase 14)
- MSH3 (mutS homolog 3)
- MUC20 (mucin 20, cell surface associated)
- NCKAP1 (NCK associated protein 1)
- NMNAT1 (nicotinamide nucleotide adenylyltransferase 1)
- NUDT7 (nudix hydrolase 7)
- PEX11A (peroxisomal biogenesis factor 11 alpha)
- PYROXD1 (pyridine nucleotide-disulphide oxidoreductase domain 1)
- SIGLEC14 (sialic acid binding Ig like lectin 14)
- SMIM14 (small integral membrane protein 14)
- SNED1 (sushi, nidogen and EGF like domains 1)
- SPN (sialophorin)
- TIMM29 (translocase of inner mitochondrial membrane 29)
- VKORC1L1 (vitamin K epoxide reductase complex subunit 1L1)
- ZNF260 (zinc finger protein 260)
- ZNF264 (zinc finger protein 264)
- ZNF71 (zinc finger protein 71)

Weak evidence from HITS-CLIP, PMID 21572407 (1):
- PPP1R3D (protein phosphatase 1 regulatory subunit 3D)

Weak evidence from HITS-CLIP, PMID 23313552 (20):
GSR, TLCD2, TK1, NHLRC2, NPR1, QNG1, SLC66A1, ERVV-1, CAMK2N1, RHOH, MOGAT1, CHRNB1, KIAA1614, WASL, LINC00632, C21orf58, SELENOI, C6orf62, TTC38, WDR59

Weak evidence from HITS-CLIP, PMID 23824327 (62):
- KANSL1L (KAT8 regulatory NSL complex subunit 1 like)
- SLC25A46 (solute carrier family 25 member 46)
- GNG12 (G protein subunit gamma 12)
- CTNNBL1 (catenin beta like 1)
- MXI1 (MAX interactor 1, dimerization protein)
- RNF217 (ring finger protein 217)
- MIDN (midnolin)
- PRR15L (proline rich 15 like)
- WNK1 (WNK lysine deficient protein kinase 1)
- THG1L (tRNA-histidine guanylyltransferase 1 like)
- YIPF4 (Yip1 domain family member 4)
- LUC7L2 (LUC7 like 2, pre-mRNA splicing factor)
- RHOBTB3 (Rho related BTB domain containing 3)
- ODR4 (odr-4 GPCR localization factor homolog)
- HYPK (huntingtin interacting protein K)
- OIP5 (Opa interacting protein 5)
- PLA2G7 (phospholipase A2 group VII)
- SMU1 (SMU1 DNA replication regulator and spliceosomal factor)
- ZNF383 (zinc finger protein 383)
- TSHZ2 (teashirt zinc finger homeobox 2)
- ZBTB7A (zinc finger and BTB domain containing 7A)
- FMC1-LUC7L2 (FMC1-LUC7L2 readthrough)
- SLC71A1 (solute carrier family 71 member 1)
- RWDD1 (RWD domain containing 1)
- PHACTR2 (phosphatase and actin regulator 2)
- ADAMTS4 (ADAM metallopeptidase with thrombospondin type 1 motif 4)
- RAB10 (RAB10, member RAS oncogene family)
- PCYOX1 (prenylcysteine oxidase 1)
- SLC35E4 (solute carrier family 35 member E4)
- SLC25A4 (solute carrier family 25 member 4)
- KREMEN1 (kringle containing transmembrane protein 1)
- AEBP2 (AE binding protein 2)
- SH3KBP1 (SH3 domain containing kinase binding protein 1)
- PIGM (phosphatidylinositol glycan anchor biosynthesis class M)
- SPPL3 (signal peptide peptidase like 3)
- PDE4C (phosphodiesterase 4C)
- POLR3A (RNA polymerase III subunit A)
- HNRNPK (heterogeneous nuclear ribonucleoprotein K)
- PPP2R1A (protein phosphatase 2 scaffold subunit Aalpha)
- GRIK4 (glutamate ionotropic receptor kainate type subunit 4)
- IREB2 (iron responsive element binding protein 2)
- PRKD2 (protein kinase D2)
- PCDH11X (protocadherin 11 X-linked)
- KIAA0930 (KIAA0930)
- FNBP1L (formin binding protein 1 like)
- ENAH (ENAH actin regulator)
- SPIC (Spi-C transcription factor)
- PHEX (phosphate regulating endopeptidase X-linked)
- ATF7IP2 (activating transcription factor 7 interacting protein 2)
- TENT4A (terminal nucleotidyltransferase 4A)
- FAM8A1 (family with sequence similarity 8 member A1)
- NFRKB (nuclear factor related to kappaB binding protein)
- SLC35F6 (solute carrier family 35 member F6)
- TEAD3 (TEA domain transcription factor 3)
- FSD2 (fibronectin type III and SPRY domain containing 2)
- PCDH11Y (protocadherin 11 Y-linked)
- TMEM33 (transmembrane protein 33)
- GMEB1 (glucocorticoid modulatory element binding protein 1)
- NECTIN4 (nectin cell adhesion molecule 4)
- RAB9B (RAB9B, member RAS oncogene family)
- PLEKHA2 (pleckstrin homology domain containing A2)
- SSPN (sarcospan)

Weak evidence from HITS-CLIP, PMID 27418678 (15):
ACOT2 EPB42 GSKIP H2BC8 INTU LETMD1 MIXL1 MTCL3 NUCB1 POU2F1 RASA4 TRABD2A UGGT1 WAC ZNF276

Weak evidence from HITS-CLIP, PMID 28735896 (1):
- GNAQ (G protein subunit alpha q)

Weak evidence from PAR-CLIP, HITS-CLIP, PMID 21572407 (1):
- RBM23 (RNA binding motif protein 23)

Weak evidence from PAR-CLIP, PMID 20371350 (24):
ALG10B, BACH1, CCNB1, DCTN6, FANCF, HNRNPA0, HUWE1, KLHL15, MBNL1, MSANTD4, NDUFA12, NHS, PAWR, PBOV1, PTBP2, RACGAP1, RNPS1, SETD5, SVIP, TMEM120B, TNFSF14, UBN2, WTAP, ZNF780A

Weak evidence from PAR-CLIP, PMID 21572407 (29):
GALNT1 CRAMP1 USP38 MYZAP CDC50A TBX18 CHIC1 B3GNT2 SIAH2 CDC27 CLN8 EPHA7 DSN1 RHOB RSRC1 MIB1 TRUB1 RNF11 DR1 ZNF529 ZNF639 DYRK2 CTTNBP2NL ZNF507 TNFRSF11A
DCAF7 SLC1A5 SEC23B RPS3

Weak evidence from PAR-CLIP, PMID 22012620 (26):
- ANP32E (acidic nuclear phosphoprotein 32 family member E)
- BAG4 (BAG cochaperone 4)
- C2CD5 (C2 calcium dependent domain containing 5)
- DCAF16 (DDB1 and CUL4 associated factor 16)
- DNAJC10 (DnaJ heat shock protein family (Hsp40) member C10)
- EPB41L1 (erythrocyte membrane protein band 4.1 like 1)
- HDIP1 (HDAC and MIER1 interacting protein 1)
- ITPKB (inositol-trisphosphate 3-kinase B)
- JMJD1C (jumonji domain containing 1C)
- KRABD4 (KRAB domain containing 4)
- MALT1 (MALT1 paracaspase)
- MAPK8 (mitogen-activated protein kinase 8)
- MED13 (mediator complex subunit 13)
- METTL8 (methyltransferase 8, tRNA N3-cytidine)
- NUP58 (nucleoporin 58)
- PIGA (phosphatidylinositol glycan anchor biosynthesis class A)
- PIWIL2 (piwi like RNA-mediated gene silencing 2)
- POU5F1B (POU class 5 homeobox 1B)
- RAB13 (RAB13, member RAS oncogene family)
- SEMA3D (semaphorin 3D)
- SKP1 (S-phase kinase associated protein 1)
- SPRY4 (sprouty RTK signaling antagonist 4)
- TCN2 (transcobalamin 2)
- TTR (transthyretin)
- XKR7 (XK related 7)
- ZFP14 (ZFP14 zinc finger protein)

Weak evidence from PAR-CLIP, PMID 22100165 (17):
AGTPBP1, ARL5B, DENND4C, KIF1C, KLHL31, MYEF2, NUP205, PCNX1, POFUT2, RABGEF1, SREK1IP1, TM6SF1, TRA2B, TRPS1, TSC22D1, ZFP37, ZNF75A

Weak evidence from PAR-CLIP, PMID 22291592 (1):
PAH

Weak evidence from PAR-CLIP, PMID 23446348 (62):
- GDPGP1 (GDP-D-glucose phosphorylase 1)
- SLC25A45 (solute carrier family 25 member 45)
- MANEAL (mannosidase endo-alpha like)
- RAB3B (RAB3B, member RAS oncogene family)
- YWHAZ (tyrosine 3-monooxygenase/tryptophan 5-monooxygenase activation protein zeta)
- PHTF2 (putative homeodomain transcription factor 2)
- PIGP (phosphatidylinositol glycan anchor biosynthesis class P)
- CACNG1 (calcium voltage-gated channel auxiliary subunit gamma 1)
- DEPDC1 (DEP domain containing 1)
- ZMIZ2 (zinc finger MIZ-type containing 2)
- GPATCH11 (G-patch domain containing 11)
- TTC9 (tetratricopeptide repeat domain 9)
- JCAD (junctional cadherin 5 associated)
- CASP10 (caspase 10)
- NOA1 (nitric oxide associated 1)
- CCL5 (C-C motif chemokine ligand 5)
- NFIB (nuclear factor I B)
- PGPEP1 (pyroglutamyl-peptidase I)
- CFAP418 (cilia and flagella associated protein 418)
- TET2 (tet methylcytosine dioxygenase 2)
- PLEKHA3 (pleckstrin homology domain containing A3)
- EMC7 (ER membrane protein complex subunit 7)
- ABHD15 (abhydrolase domain containing 15)
- TRIM72 (tripartite motif containing 72)
- NUP42 (nucleoporin 42)
- RPL15 (ribosomal protein L15)
- THAP8 (THAP domain containing 8)
- GLO1 (glyoxalase I)
- NRIP2 (nuclear receptor interacting protein 2)
- GPCPD1 (glycerophosphocholine phosphodiesterase 1)
- PNPLA3 (patatin like domain 3, 1-acylglycerol-3-phosphate O-acyltransferase)
- SLC24A2 (solute carrier family 24 member 2)
- NOM1 (nucleolar protein with MIF4G domain 1)
- SLC16A10 (solute carrier family 16 member 10)
- PHC3 (polyhomeotic homolog 3)
- ZNF366 (zinc finger protein 366)
- GPR141 (G protein-coupled receptor 141)
- GPN2 (GPN-loop GTPase 2)
- LRRC58 (leucine rich repeat containing 58)
- EIF4A2 (eukaryotic translation initiation factor 4A2)
- LYRM7 (LYR motif containing 7)
- ALOX5AP (arachidonate 5-lipoxygenase activating protein)
- VHLL (VHL like)
- ITPRIPL1 (ITPRIP like 1)
- GGCX (gamma-glutamyl carboxylase)
- SENP1 (SUMO specific peptidase 1)
- DMXL1 (Dmx like 1)
- MBTD1 (mbt domain containing 1)
- NDUFV3 (NADH:ubiquinone oxidoreductase subunit V3)
- SLC8A1 (solute carrier family 8 member A1)
- CENPQ (centromere protein Q)
- SLC25A32 (solute carrier family 25 member 32)
- SSBP2 (single stranded DNA binding protein 2)
- ZNF519 (zinc finger protein 519)
- FAM161B (FAM161 centrosomal protein B)
- FARSB (phenylalanyl-tRNA synthetase subunit beta)
- DIPK2B (divergent protein kinase domain 2B)
- NPFFR1 (neuropeptide FF receptor 1)
- FBXL13 (F-box and leucine rich repeat protein 13)
- CTSB (cathepsin B)
- PEX13 (peroxisomal biogenesis factor 13)
- MRPS10 (mitochondrial ribosomal protein S10)

Weak evidence from PAR-CLIP, PMID 23592263 (18):
- YTHDC1 (YTH N6-methyladenosine RNA binding protein C1)
- PMAIP1 (phorbol-12-myristate-13-acetate-induced protein 1)
- NUP133 (nucleoporin 133)
- BANK1 (B cell scaffold protein with ankyrin repeats 1)
- CIAO2A (cytosolic iron-sulfur assembly component 2A)
- DDAH1 (dimethylarginine dimethylaminohydrolase 1)
- MZT1 (mitotic spindle organizing protein 1)
- CDKN1B (cyclin dependent kinase inhibitor 1B)
- MAP2K6 (mitogen-activated protein kinase kinase 6)
- RAD51 (RAD51 recombinase)
- CAND1 (cullin associated and neddylation dissociated 1)
- RNF141 (ring finger protein 141)
- PPP1R15B (protein phosphatase 1 regulatory subunit 15B)
- DDIT4 (DNA damage inducible transcript 4)
- STX16 (syntaxin 16)
- SPNS1 (SPNS lysolipid transporter 1, lysophospholipid)
- OLR1 (oxidized low density lipoprotein receptor 1)
- SOCS7 (suppressor of cytokine signaling 7)

Weak evidence from PAR-CLIP, PMID 24398324 (4):
- HNRNPF (heterogeneous nuclear ribonucleoprotein F)
- HSPE1-MOB4 (HSPE1-MOB4 readthrough)
- MOB4 (MOB family member 4, phocein)
- SCARB2 (scavenger receptor class B member 2)

Weak evidence from PAR-CLIP, PMID 26701625 (2):
CHDH, RTN3

Weak evidence from PAR-CLIP, PMID 27292025 (5):
- MAGEA3 (MAGE family member A3)
- MAGEA6 (MAGE family member A6)
- MAP3K5 (mitogen-activated protein kinase kinase kinase 5)
- MRPL50 (mitochondrial ribosomal protein L50)
- RAP2C (RAP2C, member of RAS oncogene family)

Weak evidence from Sequencing, PAR-CLIP, PMID 20371350 (5):
RDH11, ATP13A3, MRPL19, ID4, HAUS3

Weak evidence from Sequencing, PMID 20371350 (68):
- ABHD17B (abhydrolase domain containing 17B, depalmitoylase)
- ANGEL2 (angel homolog 2)
- ATXN1 (ataxin 1)
- CBX1 (chromobox 1)
- CDK1 (cyclin dependent kinase 1)
- CHAF1A (chromatin assembly factor 1 subunit A)
- CITED2 (Cbp/p300 interacting transactivator with ED-rich tail 2)
- CMPK1 (cytidine/uridine monophosphate kinase 1)
- CSNK1D (casein kinase 1 delta)
- CSTF1 (cleavage stimulation factor subunit 1)
- CYRIB (CYFIP related Rac1 interactor B)
- DHX57 (DExH-box helicase 57)
- EFCAB14 (EF-hand calcium binding domain 14)
- EXOC5 (exocyst complex component 5)
- FBXW7 (F-box and WD repeat domain containing 7)
- FOXG1 (forkhead box G1)
- GATAD2B (GATA zinc finger domain containing 2B)
- GFPT1 (glutamine--fructose-6-phosphate transaminase 1)
- GPATCH8 (G-patch domain containing 8)
- HIPK1 (homeodomain interacting protein kinase 1)
- HSPA13 (heat shock protein family A (Hsp70) member 13)
- IL6ST (interleukin 6 cytokine family signal transducer)
- IPPK (inositol-pentakisphosphate 2-kinase)
- KAT6B (lysine acetyltransferase 6B)
- KCTD20 (potassium channel tetramerization domain containing 20)
- KHSRP (KH-type splicing regulatory protein)
- KMT5B (lysine methyltransferase 5B)
- LIMS1 (LIM zinc finger domain containing 1)
- MED13L (mediator complex subunit 13L)
- MIER3 (MIER family member 3)
- MIMS1 (mitochondrial inner membrane structural 1)
- MTF1 (metal regulatory transcription factor 1)
- NAA15 (N-alpha-acetyltransferase 15, NatA auxiliary subunit)
- NAA30 (N-alpha-acetyltransferase 30, NatC catalytic subunit)
- NCOA3 (nuclear receptor coactivator 3)
- NDUFB5 (NADH:ubiquinone oxidoreductase subunit B5)
- NEDD4 (NEDD4 E3 ubiquitin protein ligase)
- NEO1 (neogenin 1)
- NR3C1 (nuclear receptor subfamily 3 group C member 1)
- NRIP1 (nuclear receptor interacting protein 1)
- NUFIP2 (nuclear FMR1 interacting protein 2)
- PARP16 (poly(ADP-ribose) polymerase family member 16)
- PDIK1L (PDLIM1 interacting kinase 1 like)
- PGAP1 (post-GPI attachment to proteins inositol deacylase 1)
- PLEKHA1 (pleckstrin homology domain containing A1)
- PNN (pinin, desmosome associated protein)
- PPP2R5A (protein phosphatase 2 regulatory subunit B'alpha)
- PRKAR2B (protein kinase cAMP-dependent type II regulatory subunit beta)
- QTRT2 (queuine tRNA-ribosyltransferase accessory subunit 2)
- RBM12B (RNA binding motif protein 12B)
- REEP3 (receptor accessory protein 3)
- SBDS (SBDS ribosome maturation factor)
- SERTAD4 (SERTA domain containing 4)
- SESN3 (sestrin 3)
- SETD7 (SET domain containing 7, histone lysine methyltransferase)
- SGCB (sarcoglycan beta)
- SKI (SKI proto-oncogene)
- SPATS2 (spermatogenesis associated serine rich 2)
- TAF1D (TATA-box binding protein associated factor, RNA polymerase I subunit D)
- TENT2 (terminal nucleotidyltransferase 2)
- TERF2IP (TERF2 interacting protein)
- TMEM123 (transmembrane protein 123)
- TMEM259 (transmembrane protein 259)
- TMX3 (thioredoxin related transmembrane protein 3)
- UBXN2A (UBX domain protein 2A)
- USP6NL (USP6 N-terminal like)
- VPS35 (VPS35 retromer complex component)
- ZBTB18 (zinc finger and BTB domain containing 18)
